Vasopressin Regulation of Water Homeostasis
Source: PathBank, through Pathway Commons. Organism: Homo sapiens.
The pairs below are inferred automatically from reactions and complexes. Any citations are for those, not for the pair itself.

Network:
ATP is consumed under control of ADCY2 [PMID 7814360, 12834807, 14734786]; GNAS.
ATP is used to produce 3',5'-cyclic AMP [PMID 6285339, 7814360, 12724328, 12834807, 14734786, 15521361].
ADCY2 controls production of 3',5'-cyclic AMP [PMID 7814360, 12834807, 14734786].
GNAS controls production of 3',5'-cyclic AMP [PMID 11895442, 12724320, 15598656].
PRKACB controls transport of the chemical 3',5'-cyclic AMP.
Found in complexes with one another: AVPR2, GNAS, GNB1, GNG12 [PMID 15782186, 25733868].
Found in complexes with one another: ADCY2, GNAS.
Found in complexes with one another: GNB1, GNGT1 [PMID 9739091, 25733868].

Genes (7): ADCY2, AVPR2, GNAS, GNB1, GNG12, GNGT1, PRKACB
Small molecules (2): 3',5'-cyclic AMP; ATP